MNXR184098: reaction in the MetaNetX namespace

Reaction: 2,2-dihydroxyspheroidene + 2 Oxidized-ferredoxins + H2O = 2-hydroxyspheroidene + 2 H(+) + 2 Reduced-ferredoxins + O2
Mass and charge balanced.

The same reaction in each source database:
- ModelSEED rxn41524: O2 + 2 H+ + 2 Reduced-ferredoxins + 2-hydroxyspheroidene = H2O + 2 Oxidized-ferredoxins + 2,2-dihydroxyspheroidene
